Reaction: 5,6-Ep-15S-HETE (MNXM162458) + H2O (WATER) = H(+) (MNXM1) + lipoxin B4 (MNXM727336)
Mass and charge balanced.
Compounds:
- 5,6-Ep-15S-HETE (MNXM162458; chebi:64095), C20H30O4, charge 0, SMILES CCCCC[C@H](O)/C=C/C=C\C=C\C=C\[C@@H]1O[C@H]1CCCC(=O)O
- H2O (WATER; mnx:WATER), H2O, charge 0, SMILES [H]O[H]
- H(+) (MNXM1; mnx:PROTON), H, charge 1, SMILES [H+]
- lipoxin B4 (MNXM727336; chebi:67031), C20H31O5, charge -1, SMILES CCCCC[C@H](O)[C@H](O)/C=C/C=C/C=C\C=C\[C@@H](O)CCCC(=O)[O-]

The same reaction in each source database:
- BiGG: Lipoxin B4(1-) = H2O H2O + 5(S),6(S)-epoxy-15(S)-hydroxy-7E,9E,11Z,13E-eicosatetraenoic acid anion; 5(S),6(S)-epoxy-15(S)-HETE
- KEGG: 5,6-Epoxytetraene + H2O <=> Lipoxin B4
- ModelSEED: H2O + 5,6-Epoxytetraene = LXB4

Names: Microsomal Epoxide Hydrolase; RE3038; R07032
EC numbers: 3.3.2.-
Source identifiers: BiGG RE3038C, BiGG RE3038N, BiGG RE3038R, BiGG RE3038X, KEGG R07032, ModelSEED rxn04839
MetaNetX MNXR103779
